dTDP-N-acetylviosamine biosynthesis

Source: MetaCyc pathway diagram

Processes:
1. α-D-glucopyranose 1-phosphate + dTTP + H+ <=> dTDP-α-D-glucose + diphosphate
   catalysed by: JadQ; OleS; glucose-1-phosphate thymidylyltransferase; RfbA; RfbA (needs or is activated by Mg2+) (inhibited by UDP-D-glucose, dTDP-β-L-rhamnose, diphosphate, dTDP-α-D-glucose); MtmD; RmlA; Gtt; RffH; DnmL; MegL; NovV; GerD
2. dTDP-α-D-glucose => dTDP-4-dehydro-6-deoxy-α-D-glucopyranose + H2O
   catalysed by: RmlB; Gdh (needs or is activated by NAD+); DnmM; GerE; dTDP-glucose-4,6-dehydratase; Gdh (needs or is activated by NAD+) (inhibited by dTDP, dTTP); DesIV; RfbB (needs or is activated by NAD+) (inhibited by TDP-6-deoxy-D-glucose, R'C(R)SH); MegM; RavE; dTDP-glucose 4,6-dehydratase; OleE; RffG; MtmE; JadT; NovT
3. glu + dTDP-4-dehydro-6-deoxy-α-D-glucopyranose <=> dTDP-viosamine + 2-oxoglutarate
   catalysed by: DesI; VioA (needs or is activated by PLP) (inhibited by Co2+); SACE_0716
4. dTDP-viosamine + acetyl-CoA => coenzyme A + dTDP-N-acetylviosamine + H+
   catalysed by: VioB (inhibited by Fe2+)

Identifier: PWY-7316
